Relations of Homo sapiens FOXP4 in Comparative Toxicogenomics Database, through Pathway Commons

FOXP4 is affected by Arsenic [PMID 25304211]; FR900359 [PMID 37730182]; Licochalcone B [PMID 33647349]; Resveratrol [PMID 23557933]; afimoxifene [PMID 21233418]; benzo[a]pyrene [PMID 27901495]; bisphenol A [PMID 31601247]; caffeine [PMID 35688186]; copper(II) sulfate [PMID 19549813]; coumarin [PMID 35688186]; dicrotophos [PMID 28302478]; doxorubicin [PMID 29803840]; estrogen [PMID 21233418]; gold molecular entity [PMID 34973136]; paracetamol [PMID 29067470]; sodium arsenite [PMID 34032870]; sunitinib [PMID 31533062]; urethane [PMID 28818685]; valproic acid [PMID 23527032, 25979313, 28001369].